Pathway figure: A Branched Biosynthetic Pathway Is Involved in Production of Roquefortine and Related Compounds in Penicillium chrysogenum
Paper: A Branched Biosynthetic Pathway Is Involved in Production of Roquefortine and Related Compounds in Penicillium chrysogenum . Hazrat Ali, et al. PLoS One. 2013;8(6):e65328. PMC3680398, F6

Caption: See text for details.
